MNXR191415: arsenate:(acceptor) oxidoreductase

Reaction: arsenate (MNXM1137656) + a reduced two electron carrier (MNXM36) = arsenite (MNXM739272) + Acceptor (MNXM8975) + H2O (WATER)
Not balanced or not checked.
EC numbers: 1.20.99.1 (arsenate reductase (donor))

The same reaction in each source database:
- ModelSEED rxn17217 (arsenate:(acceptor) oxidoreductase; 1.20.99.1-RXN.c; arsenate reductase (donor); arsenate:acceptor oxidoreductase): H2O + Arsenite + Acceptor = H+ + Arsenate + Donor-H2
- ModelSEED rxn17218 (arsenate:(acceptor) oxidoreductase; 1.20.99.1-RXN.p; arsenate reductase (donor); arsenate:acceptor oxidoreductase): H2O + Arsenite + Acceptor = H+ + Arsenate + Donor-H2
